Equation: validamine 7-phosphate + GDP-valienol = validoxylamine A 7'-phosphate + GDP + H(+)
Participants:
- validamine 7-phosphate [validamine 7-phosphate(1−)]: CHEBI:111503; formula C7H15NO7P, charge -1; SMILES [NH3+][C@H]1C[C@H](COP(=O)([O-])[O-])[C@@H](O)[C@H](O)[C@H]1O
- GDP-valienol [GDP-valienol(2−)]: CHEBI:91253; formula C17H23N5O15P2, charge -2; SMILES Nc1nc2c(ncn2[C@@H]2O[C@H](COP(=O)([O-])OP(=O)([O-])O[C@H]3C=C(CO)[C@@H](O)[C@H](O)[C@H]3O)[C@@H](O)[C@H]2O)c(=O)[nH]1
- validoxylamine A 7'-phosphate [validoxylamine A 7'-phosphate(1−)]: CHEBI:111504; formula C14H25NO11P, charge -1; SMILES O=P([O-])([O-])OC[C@H]1C[C@H]([NH2+][C@H]2C=C(CO)[C@@H](O)[C@H](O)[C@H]2O)[C@H](O)[C@@H](O)[C@@H]1O
- GDP [GDP(3−)]: CHEBI:58189; formula C10H12N5O11P2, charge -3; SMILES Nc1nc2c(ncn2[C@@H]2O[C@H](COP(=O)([O-])OP(=O)([O-])[O-])[C@@H](O)[C@H]2O)c(=O)[nH]1
- H(+) [hydron]: CHEBI:15378; formula H, charge 1; SMILES [H+]
Reaction SMILES (left to right): [NH3+][C@H]1C[C@H](COP(=O)([O-])[O-])[C@@H](O)[C@H](O)[C@H]1O.NC1=NC2=C(/N=C\N2[C@@H]2O[C@H](COP(=O)([O-])OP(=O)([O-])O[C@H]3C=C(CO)[C@@H](O)[C@H](O)[C@H]3O)[C@@H](O)[C@H]2O)C(=O)N1>>O=P([O-])([O-])OC[C@H]1C[C@H]([NH2+][C@H]2C=C(CO)[C@@H](O)[C@H](O)[C@H]2O)[C@H](O)[C@@H](O)[C@@H]1O.NC1=NC2=C(N=CN2[C@@H]2O[C@H](COP(=O)([O-])OP(=O)([O-])[O-])[C@@H](O)[C@H]2O)C(=O)N1.[H+]
Status: approved, chemically balanced.

Enzymes curated in Swiss-Prot (2 proteins, 2 organisms):
- Streptomyces hygroscopicus subsp. limoneus: vldE (Q15JG1; experimental; PMID:21766819)
- Streptomyces hygroscopicus subsp. jinggangensis (strain 5008): valL (H2K885; by similarity)

Literature: PMID:21766819, PMID:22384130, PMID:23028689

Enzyme classification: EC 2.5.1.135, validamine 7-phosphate valienyltransferase
Cross-references: MetaCyc RXN-17379; KEGG R11497
Rhea entry RHEA:32119.
